Pathway figure: Working model for Eph receptor function in tumor promotion and tumor suppression
Paper: EphB4: A Promising Target for Upper Aerodigestive Malignancies. Ravi Salgia, et al. Biochim Biophys Acta. ;1869(2):128-137. PMC5955724, F1
Automatic matches of the figure's words to Homo sapiens gene names (unchecked): ERBB2, EGFR, RHOA

Caption: A working model for Eph receptor function in tumor promotion and tumor suppression. In normal cells, engagement of Eph receptors with ephrins on adjacent cells in trans induces receptor forward signaling, leading to inhibition of Ras/mitogen-activated protein kinase (MAPK) activity, or suppression of Crk activation via Abl kinase activity, and tumor suppression. In tumor cells, disruption of cell-cell junctions inhibits Eph receptor interaction with endogenous ephrins in trans. In addition, Eph receptors are often upregulated whereas ephrins are downregulated. Crosstalk between Eph receptors and other receptor tyrosine kinases such as ErbB2 and epidermal growth factor receptor (EGFR) results in increased activity of the Ras-MAPK pathway and the RhoA GTPase, and enhanced tumor malignancy ().
